Organism: Heliobacterium modesticaldum (strain ATCC 51547 / Ice1)

Sub-pathway: XMP from xanthine
Step 1 of 1: Xanthine phosphoribosyltransferase, gene xpt (Helmi_13990), UniProt B0TCJ8, EC 2.4.2.22
  XMP + diphosphate = xanthine + 5-phospho-alpha-D-ribose 1-diphosphate [RHEA:10800]
  Location: Cytoplasm
  Function: Converts the preformed base xanthine, a product of nucleic acid breakdown, to xanthosine 5'-monophosphate (XMP), so it can be reused for RNA or DNA synthesis.
  Evidence for the pathway: by sequence model

Pathway: XMP biosynthesis via salvage pathway (purine metabolism) in Heliobacterium modesticaldum (strain ATCC 51547 / Ice1).
